Reaction: 2 2,6-Dihydroxypseudooxynicotine = 2 6-hydroxypseudooxynicotine + O2
Mass and charge balanced.
Compounds:
- 2,6-Dihydroxypseudooxynicotine (MNXM1368966; seedM:cpd14710), C10H15N2O3, charge 1, SMILES C[NH2+]CCCC(=O)C1=CCC(=O)NC1=O
- 6-hydroxypseudooxynicotine (MNXM1412; chebi:58682), C10H15N2O2, charge 1, SMILES C[NH2+]CCCC(=O)C1=CN=C(O)C=C1
- O2 (MNXM735438; chebi:15379), O2, charge 0, SMILES O=O

The same reaction in each source database:
- ModelSEED: O2 + 2 6-Hydroxypseudooxynicotine = 2 2,6-Dihydroxypseudooxynicotine

Names: 6-hydroxypseudooxynicotinemonooxygenase; R07514
EC numbers: 1.14.18.-
Source identifiers: ModelSEED rxn07345
MetaNetX MNXR135577
